Type: protein
Organism: Homo sapiens

Curated causal relations that act on it:
NFE2L2 (Nuclear factor erythroid 2-related factor 2) increases the expression of [this protein] by transcriptional regulation (indirect).
  Evidence (PMID 15684387; Homo sapiens): Here, we establish that the expression of human TFB1M and [this protein] promoters is governed by nuclear respiratory factors (NRF-1 and NRF-2), key transcription factors implicated in mitochondrial biogenesis. In addition, we show that NRF recognition sites within both TFB promoters are required for maximal trans activation by the PGC-1 family coactivators, PGC-1alpha and PRC

NRF1 (Nuclear respiratory factor 1) increases the expression of [this protein] by transcriptional regulation (indirect).
  Evidence (PMID 15684387; Homo sapiens): Here, we establish that the expression of human TFB1M and [this protein] promoters is governed by nuclear respiratory factors (NRF-1 and NRF-2), key transcription factors implicated in mitochondrial biogenesis. In addition, we show that NRF recognition sites within both TFB promoters are required for maximal trans activation by the PGC-1 family coactivators, PGC-1alpha and PRC

Regulated entity: TFB2M
Identifier: Q9H5Q4
Protein name: Dimethyladenosine transferase 2, mitochondrial